Caspase-1 (CASP1, UniProt P29466)

Organism: Homo sapiens
EC: 3.4.22.36

Function
Thiol protease that cleaves IL-1 beta between an Asp and an Ala, releasing the mature cytokine which is involved in a variety of inflammatory processes. Important for defense against pathogens. Cleaves and activates sterol regulatory element binding proteins (SREBPs). Can also promote apoptosis

Regulation
Caspase-1 activates (+) Caspase-3
Caspase-1 activates (+) D4-GDI, RHO